RAP1BL (Homo sapiens): relations recorded in Comparative Toxicogenomics Database

RAP1BL is affected by Cuprizon [PMID 34122009]; haloperidol [PMID 34122009]; zoledronic acid [PMID 24714768].